Organism: Homo sapiens
Source: miRTarBase
Content: experimentally tested microRNA to target interactions; genes are those of the organism named

Repressed targets with strong evidence (2):
- PCNA (proliferating cell nuclear antigen): Immunohistochemistry (IHC), Luciferase reporter assay, qRT-PCR, Western blotting; PMID 33472586
- SP1 (Sp1 transcription factor): PAR-CLIP, luciferasereporterassay, westernblotting, qrt-pcr (site CUCAAGUGAGGGGCCCUUUGCAU); PMID 33472586

Weak evidence from HITS-CLIP, PMID 19536157 (3):
ARMC10 HNRNPA3 HOOK3

Weak evidence from HITS-CLIP, PMID 23313552 (5):
- CNEP1R1 (CTD nuclear envelope phosphatase 1 regulatory subunit 1)
- FOXRED2 (FAD dependent oxidoreductase domain containing 2)
- KIAA0513 (KIAA0513)
- KITLG (KIT ligand)
- SPIN4 (spindlin family member 4)

Weak evidence from HITS-CLIP, PMID 23824327 (25):
KCTD11 STAT5A EPHB1 UNC5D PEX26 PYCARD MLLT6 GRK3 MAPK14 AUTS8 PRRC2B JCAD HSD17B12 TRIM33 EEF1AKMT2 B3GNT6 RAB23 DCTN5 LIMD1 BCL11B CRLS1 WNT4 ZBTB33 KNTC1 VCF1

Weak evidence from HITS-CLIP, PMID 27418678 (5):
CXCL14, ZNF618, TTC19, IGSF10, PHIP

Weak evidence from HITS-CLIP, PMID 28735896 (1):
CPE

Weak evidence from PAR-CLIP, HITS-CLIP, PMID 21572407 (1):
ACSL4

Weak evidence from PAR-CLIP, PMID 20371350 (13):
- AKAP10 (A-kinase anchoring protein 10)
- AKR7A2 (aldo-keto reductase family 7 member A2)
- BCL2L2-PABPN1 (BCL2L2-PABPN1 readthrough)
- BTN3A3 (butyrophilin subfamily 3 member A3)
- FZD5 (frizzled class receptor 5)
- HSPA13 (heat shock protein family A (Hsp70) member 13)
- KLHL15 (kelch like family member 15)
- MATCAP2 (microtubule associated tyrosine carboxypeptidase 2)
- PRRG4 (proline rich and Gla domain 4)
- RAB8B (RAB8B, member RAS oncogene family)
- RACGAP1 (Rac GTPase activating protein 1)
- RPLP0 (ribosomal protein lateral stalk subunit P0)
- TMEM41A (transmembrane protein 41A)

Weak evidence from PAR-CLIP, PMID 21572407 (24):
- REL (REL proto-oncogene, NF-kB subunit)
- TRPC3 (transient receptor potential cation channel subfamily C member 3)
- NKAPD1 (NKAP domain containing 1)
- ZNF598 (zinc finger protein 598, E3 ubiquitin ligase)
- MYZAP (myocardial zonula adherens protein)
- SNX5 (sorting nexin 5)
- UCK2 (uridine-cytidine kinase 2)
- MARCKS (myristoylated alanine rich protein kinase C substrate)
- UBE2D2 (ubiquitin conjugating enzyme E2 D2)
- CIDEC (cell death inducing DFFA like effector c)
- CEP43 (centrosomal protein 43)
- RLIM (ring finger protein, LIM domain interacting)
- CEP350 (centrosomal protein 350)
- MECP2 (methyl-CpG binding protein 2)
- G3BP1 (G3BP stress granule assembly factor 1)
- PRUNE2 (prune homolog 2 with BCH domain)
- ZXDA (zinc finger X-linked duplicated A)
- ABHD2 (abhydrolase domain containing 2, acylglycerol lipase)
- ZNF460 (zinc finger protein 460)
- WDR81 (WD repeat domain 81)
- ENPP5 (ectonucleotide pyrophosphatase/phosphodiesterase family member 5)
- AP5Z1 (adaptor related protein complex 5 subunit zeta 1)
- HCFC2 (host cell factor C2)
- UBE2A (ubiquitin conjugating enzyme E2 A)

Weak evidence from PAR-CLIP, PMID 22012620 (17):
- ANKRD50 (ankyrin repeat domain 50)
- ATMIN (ATM interactor)
- DIPK1C (divergent protein kinase domain 1C)
- FBXL7 (F-box and leucine rich repeat protein 7)
- GAS7 (growth arrest specific 7)
- GLP2R (glucagon like peptide 2 receptor)
- GRAMD4 (GRAM domain containing 4)
- HIC2 (HIC ZBTB transcriptional repressor 2)
- KCTD15 (potassium channel tetramerization domain containing 15)
- LINC00598 (long independently transcribed non-coding RNA 598)
- PAFAH1B2 (platelet activating factor acetylhydrolase 1b catalytic subunit 2)
- PFN1 (profilin 1)
- RAVER2 (ribonucleoprotein, PTB binding 2)
- SLC12A7 (solute carrier family 12 member 7)
- SOD2 (superoxide dismutase 2)
- TLNRD1 (talin rod domain containing 1)
- ZNF772 (zinc finger protein 772)

Weak evidence from PAR-CLIP, PMID 22100165 (7):
CCDC80 CRYBG3 MAPT MCC TBC1D12 ZNF525 ZNF701

Weak evidence from PAR-CLIP, PMID 22291592 (3):
- NUS1 (NUS1 dehydrodolichyl diphosphate synthase subunit)
- PPTC7 (protein phosphatase targeting COQ7)
- PRKD3 (protein kinase D3)

Weak evidence from PAR-CLIP, PMID 23446348 (14):
ASGR2, NACC2, VMA21, LZIC, SH3BP4, MRPL17, SLC30A4, CLXN, HNRNPUL1, LDLR, SLC46A1, PFN2, ZBTB47, NUP54

Weak evidence from PAR-CLIP, PMID 23592263 (23):
- ABHD5 (abhydrolase domain containing 5, lysophosphatidic acid acyltransferase)
- ANKRD11 (ankyrin repeat domain 11)
- ATF7IP (activating transcription factor 7 interacting protein)
- CDC5L (cell division cycle 5 like)
- FOXQ1 (forkhead box Q1)
- H3-3B (H3.3 histone B)
- H3-5 (H3.5 histone)
- IMPDH1P11 (inosine monophosphate dehydrogenase 1 pseudogene 11)
- KCTD10 (potassium channel tetramerization domain containing 10)
- LPP (LIM domain containing preferred translocation partner in lipoma)
- PITPNA (phosphatidylinositol transfer protein alpha)
- PTGES2 (prostaglandin E synthase 2)
- RAB14 (RAB14, member RAS oncogene family)
- RGS16 (regulator of G protein signaling 16)
- RHOB (ras homolog family member B)
- SEC61A1 (SEC61 translocon subunit alpha 1)
- SOCS1 (suppressor of cytokine signaling 1)
- TGOLN2 (trans-golgi network protein 2)
- TMOD3 (tropomodulin 3)
- TNFRSF10B (TNF receptor superfamily member 10b)
- TNRC6A (trinucleotide repeat containing adaptor 6A)
- ZBTB38 (zinc finger and BTB domain containing 38)
- ZNF800 (zinc finger protein 800)

Weak evidence from PAR-CLIP, PMID 23708386 (1):
NICN1

Weak evidence from PAR-CLIP, PMID 24398324 (7):
NRBF2, PHLDA3, SMCR8, TUBB2A, UQCRFS1, ZBTB4, ZMAT3

Weak evidence from PAR-CLIP, PMID 26701625 (4):
DCBLD2, MYH9, PHLDA1, PLEC

Weak evidence from PAR-CLIP, PMID 27292025 (4):
- CAMK2N1 (calcium/calmodulin dependent protein kinase II inhibitor 1)
- TPRG1L (tumor protein p63 regulated 1 like)
- RTL8C (retrotransposon Gag like 8C)
- IFITM1 (interferon induced transmembrane protein 1)

microRNA: hsa-miR-527
